Curated chemical-gene interactions, Comparative Toxicogenomics Database
Organism: Homo sapiens

Effects on cell and tissue processes:
- the compound inhibits the reaction [[SLC10A6 protein results in increased susceptibility to estrone sulfate] which results in increased cell population proliferation], in Mammary Glands, Human, Cell Line, Tumor (PMID 30186172)

Compound: Pyrenes (MeSH D011721)
